MNXR191672: reaction in the MetaNetX namespace

Reaction: 2 coniferyl alcohol radical = (-)-pinoresinol
Mass and charge balanced.
Compounds:
- coniferyl alcohol radical (MNXM1106916; metacycM:CPD-18761), C10H11O3, charge 0, SMILES COC1=C/C(=C/[CH]CO)C=CC1=O
- (-)-pinoresinol (MNXM9365; chebi:67245), C20H22O6, charge 0, SMILES COC1=CC([C@@H]2OC[C@@H]3[C@H]2CO[C@H]3C2=CC(OC)=C(O)C=C2)=CC=C1O

The same reaction in each source database:
- MetaCyc RXN-17353: 2 coniferyl alcohol radical => (-)-pinoresinol
- ModelSEED rxn42223: 2 coniferyl alcohol radical = Pinoresinol
